P-TEFb.1 complex

Organism: Homo sapiens

Subunits
Cyclin-T1 (CCNT1, UniProt O60563). Regulatory subunit of the cyclin-dependent kinase pair (CDK9/cyclin-T1) complex, also called positive transcription elongation factor B (P-TEFb), which is proposed to facilitate the transition from abortive to productive elongation by phosphorylating the CTD (carboxy-terminal domain) of the large subunit of RNA polymerase II (RNA Pol II). In case of HIV or SIV infections, binds to the transactivation domain of the viral nuclear transcriptional activator, Tat, thereby increasing Tat's affinity for the transactivating response RNA element (TAR RNA). Serves as an essential cofactor for Tat, by promoting RNA Pol II activation, allowing transcription of viral genes.
Cell division protein kinase 9 (CDK9, UniProt P50750), EC 2.7.11.22; 2.7.11.23. Member of the cyclin-dependent kinase pair (CDK9/cyclin- T) complex, also called positive transcription elongation factor b (P-TEFb), which facilitates the transition from abortive to production elongation by phosphorylating the CTD (C-terminal domain) of the large subunit of RNA polymerase II (RNAP II), SUPT5H and RDBP. The CDK9/cyclin-K complex has also a kinase activity toward CTD of RNAP II and can substitute for P-TEFb in vitro